Organism: Homo sapiens
EC: 2.7.1.160
General function: Involved in transferase activity, transferring phosphorus-containing groups
Specific function: Catalyzes the last step of tRNA splicing, the transfer of the splice junction 2'-phosphate from ligated tRNA to NAD to produce ADP-ribose 1''-2'' cyclic phosphate (Probable).
Domains: PTS_2-RNA (PF01885)

Reactions:
2'-phospho-[ligated tRNA] + NAD = mature tRNA+ADP ribose 1'',2''-phosphate + Niacinamide + Water (experimental data)

Associated metabolites:
NAD; ADP-ribose 2'-phosphate; Niacinamide; Water

Gene Ontology:
Biological process: tRNA splicing, via endonucleolytic cleavage and ligation
Function: catalytic activity; transferase activity; transferase activity, transferring phosphorus-containing groups
Molecular function: tRNA 2'-phosphotransferase activity; transferase activity, transferring phosphorus-containing groups
Process: metabolic process; macromolecule metabolic process; cellular macromolecule metabolic process; rna metabolic process; rna processing; rna splicing; rna splicing, via endonucleolytic cleavage and ligation; trna splicing, via endonucleolytic cleavage and ligation

References:
PMID 15489334, PMID 19690332, PMID 19413330, PMID 16554811, PMID 14504659

Protein: tRNA 2'-phosphotransferase 1 (gene TRPT1, UniProt Q86TN4, HMDBP08885, locus 11q13.1)